Protein: Myrf (myelin regulatory factor)
Species: Mus musculus
Database: PhosphoSitePlus regulatory sites
Protein type: DNA-binding; Membrane protein, integral
UniProt: Q3UR85

Modified sites with a known effect (4):
- S138 phosphorylation: APGTLPDsPPDSGSE | function: protein degradation; ubiquitination | PMID 29472293
- S142 phosphorylation: LPDSPPDsGSEAYSP | function: protein degradation; ubiquitination | PMID 29472293
- S259 phosphorylation: PSKKRKHsESPPNTL | function: molecular association, regulation | process: transcription, inhibited | protein binding: Huntingtin (induced) | note: induces demyelination | PMID 32270922
- K276 sumoylation: QMLNGMIkQEPGTVT | process: transcription, inhibited | PMID 30166609
